Mechanism of action of aspirin as a treatment for ALPS
Integrated Bio-Entity Network: A System for Biological Knowledge Discovery. Lindsey Bell, et al. PLoS One. 2011;6(6):e21474. PMC3124513, F3

Aspirin is connected to three proteins, which are connected to apoptosis pathway, which is then connected with disease ALPS. The network also provides a mechanism of action of aspirin as a treatment for ALPS.
